Relations of Homo sapiens GRK5 in INOH, through Pathway Commons
These relations were computed from reaction records, so a cited paper may support only one of the underlying steps. Where INOH names a whole class, such as kinases, every member is listed, tested or not.

GRK5 changes the state of AKT1 [PMID 13678960, 15996891, 16303314]; AKT2 [PMID 13678960, 15996891, 16303314]; AKT3 [PMID 13678960, 15996891, 16303314].
GRK5 controls phosphorylation of AKT1 [PMID 15996891, 16303314]; AKT2 [PMID 15996891, 16303314]; AKT3 [PMID 15996891, 16303314].